monobenzone
Rattus norvegicus, Comparative Toxicogenomics Database, MeSH C006429

Monobenzone binds to protein:
- Afp (PMID 23013281)
- Ar (PMID 14565775)
